IL23A
Type: protein
Organism: Homo sapiens
Identifier: Q9NPF7
Protein name: Interleukin-23 subunit alpha

Targets:
- IL23A up-regulates IL12RB1 by binding. PMID 12671732, PMID 12023369
- IL23A up-regulates IL23R by binding. PMID 12023369
- IL23A up-regulates the activity of Interleukin-23 receptor-ligand complex (complex) by binding. PMID 12023369
- IL23A is a component of Interleukin-23 receptor-ligand complex (complex). PMID 12023369